Text mining of the figure suggests these Homo sapiens genes: EGFR, EGF, HBEGF, ADAM17, SRC

Caption: Binding of FGF7 to the FGFR2b (1) stimulates ADAM17 in a manner that can be blocked by inhibitors of Src kinases, p38 MAP-kinase and of phosphatidylinositol 3 (PI3) kinase, which is responsible for the conversion of phosphatidylinositol 4,5-bisphosphate (PIP2) to phosphatidylinositol 3,4,5-trisphosphate (PIP3) (2). Stimulation of ADAM17 by FGF7 requires its transmembrane domain, but not the cytoplasmic domain. Activation of ADAM17 triggers release of membrane proteins that include the EGFR-ligand HB-EGF (3), which activates the EGFR (4) and ERK1/2 (5), thereby promoting FGF7-stimulated cell migration in keratinocytes. Both the FGFR2b and the EGFR are known to have critical roles in skin repair and inflammation of the skin ,.
Paper: Migration of FGF7-stimulated epithelial cells and VEGF-A-stimulated HUVECs depends on EGFR transactivation by ADAM17. Thorsten Maretzky, et al. Nat Commun. ;2:229-229. PMC3074487, F8
Pathway figure: Migration of FGF7-stimulated epithelial cells and VEGF-A-stimulated HUVECs depends on EGFR transactivation by ADAM17
